Organism: Neisseria meningitidis serogroup C (strain 053442)

Sub-pathway: 7,8-dihydroneopterin triphosphate from GTP
Step 1 of 1: GTP cyclohydrolase FolE2, gene folE2 (NMCC_0766), UniProt A9M3N5, EC 3.5.4.16
  GTP + H2O = 7,8-dihydroneopterin 3'-triphosphate + formate + H(+) [RHEA:17473]
  Evidence for the pathway: by sequence model

Pathway: 7,8-dihydroneopterin triphosphate biosynthesis (cofactor biosynthesis) in Neisseria meningitidis serogroup C (strain 053442).
